beta1-tomatine (cpd33180) in ModelSEED biochemistry

formula C45H76NO17, charge 1, mass 902.084; SMILES C[C@H]1CC[C@]2([NH2+]C1)O[C@H]1C[C@H]3[C@@H]4CC[C@H]5C[C@@H](O[C@@H]6O[C@H](CO)[C@H](O[C@@H]7O[C@H](CO)[C@@H](O)[C@H](O)[C@H]7O[C@@H]7O[C@H](CO)[C@@H](O)[C@H](O)[C@H]7O)[C@H](O)[C@H]6O)CC[C@]5(C)[C@H]4CC[C@]3(C)[C@H]1[C@@H]2C; InChIKey DMUPZSDWJVULSC-MMQVRIEESA-O

MetaCyc CPD-18639

Formed in:
- UDP-glucose + gamma-tomatine <=> UDP + H+ + beta1-tomatine (rxn59918)
- H2O + Tomatine <=> alpha-D-Xylose + beta1-tomatine (rxn60218)
Consumed in:
- H2O + beta1-tomatine <=> beta-D-Glucose + gamma-tomatine (rxn57270)
- UDP-xylose + beta1-tomatine <=> UDP + H+ + Tomatine (rxn59612)